Kinetic measurements of one enzymatic reaction
Rattus norvegicus: enzyme, Afp (P02773). Source: Fluorescence studies of the interactions of serum albumin and rat alpha1-fetoprotein with aflatoxin B1. Specificity and binding parameters (PMID 77164).
  - forward direction

Reaction: Aflatoxin B1 + Alpha-1-fetoprotein <-> Aflatoxin B1-alpha-1-fetoprotein complex (SABIO-RK)